MNXR172714: L-iditol 2-dehydrogenase

Reaction: NADH + Unknown = 6-Deoxysorbitol + NAD(+)
Not balanced or not checked.
EC numbers: 1.1.1.14 (L-iditol 2-dehydrogenase)

The same reaction in each source database:
- SABIO-RK 14907: NAD+ + 6-Deoxysorbitol = Unknown + NADH + H+
